Phospholipase C-mediated cascade; FGFR2

Organism: Homo sapiens
Source: Reactome R-HSA-5654221

Phospholipase C-gamma (PLC-gamma) is a substrate of the fibroblast growth factor receptor (FGFR) and other receptors with tyrosine kinase activity. It is known that the src homology region 2 (SH2 domain) of PLC-gamma and of other signaling molecules (such as GTPase-activating protein and phosphatidylinositol 3-kinase-associated p85) direct their binding toward autophosphorylated tyrosine residues of the FGFR. Recruitment of PLC-gamma results in its phosphorylation and activation by the receptor. Activated PLC-gamma hydrolyzes phosphatidyl inositol[4,5] P2 to form the second messengers diacylglycerol (DAG) and Ins [1,4,5]P3, which stimulate calcium release and activation of calcium/calmodulin dependent kinases.
PMID: 15863030, 10579907, 1656221

Parent pathway: Downstream signaling of activated FGFR2

Steps in order:

(1) Activated FGFR2 binds PLCG1
Equation: PIP3 + PLCG1 + Activated FGFR2 => activated FGFR2:PLCG1
Compartment: plasma membrane
Recruitment of PLC-gamma by FGF receptors has been best studied in FGFR1c signaling, where it has been shown that autophosphorylation of Tyr766 in the C-terminal tail of FGFR1c creates a specific binding site for the SH2 domain of PLC-gamma. A mutant FGFR1c in which Y766 is replaced by phenylalanine is unable to activate PI hydrolysis and Ca2+ release in response to FGF stimulation. Membrane recruitment of PLC-gamma is also aided by binding of the Pleckstrin homology (PH) domain of this enzyme to PtIns(3,4,5) P3 molecules that are generated in response to PI-3 kinase stimulation. By sequence comparison, Y766 is conserved in all FGFR isoforms, and PLC-gamma signaling is observed, to a greater or lesser extent, downstream of all FGFR receptors upon stimulation with FGFs.
Where:
  PIP3 = 1-phosphatidyl-1D-myo-inositol 3,4,5-trisphosphate(7-)
  Activated FGFR2 = any of Activated FGFR2b homodimer bound to FGF, Activated FGFR2c homodimer bound to FGF
  Activated FGFR2b homodimer bound to FGF = any of Activated FGFR2b long homodimer, Activated FGFR2b short homodimer bound to FGF
  Activated FGFR2b long homodimer = complex of 2 p-8Y-FGFR2-3, 2 FGFR2b-binding FGFs, HS
  p-8Y-FGFR2-3: with O4'-phospho-L-tyrosine at 467, O4'-phospho-L-tyrosine at 587, O4'-phospho-L-tyrosine at 589, O4'-phospho-L-tyrosine at 657, O4'-phospho-L-tyrosine at 658, O4'-phospho-L-tyrosine at 734, O4'-phospho-L-tyrosine at 770, O4'-phospho-L-tyrosine at 780
  FGFR2b-binding FGFs = any of FGF1, FGF3, FGF7, FGF10, FGF22
  HS = heparan sulfate
  Activated FGFR2b short homodimer bound to FGF = complex of 2 FGFR2b-binding FGFs, 2 p-8Y-FGFR2-18, HS
  p-8Y-FGFR2-18: with O4'-phospho-L-tyrosine at 465, O4'-phospho-L-tyrosine at 585, O4'-phospho-L-tyrosine at 587, O4'-phospho-L-tyrosine at 655, O4'-phospho-L-tyrosine at 656, O4'-phospho-L-tyrosine at 732, O4'-phospho-L-tyrosine at 768, O4'-phospho-L-tyrosine at 777
  Activated FGFR2c homodimer bound to FGF = any of Activated FGFR2c long homodimer, Activated FGFR2c short homodimer bound to FGF
  Activated FGFR2c long homodimer = complex of 2 p-8Y-FGFR2c long, HS, 2 FGFR2c-binding FGFs
  p-8Y-FGFR2c long: with O4'-phospho-L-tyrosine at 466, O4'-phospho-L-tyrosine at 586, O4'-phospho-L-tyrosine at 588, O4'-phospho-L-tyrosine at 656, O4'-phospho-L-tyrosine at 657, O4'-phospho-L-tyrosine at 733, O4'-phospho-L-tyrosine at 769, O4'-phospho-L-tyrosine at 779
  FGFR2c-binding FGFs = any of FGF1, FGF2(143-288), FGF4, FGF5-1, FGF6, FGF8-1, FGF9, FGF16, FGF17-1, FGF18, FGF20, GalNAc-T178-FGF23(25-251)
  GalNAc-T178-FGF23(25-251): with O-(N-acetylamino)galactosyl-L-threonine at 178
  Activated FGFR2c short homodimer bound to FGF = complex of 2 p-8Y-FGFR2-5, HS, 2 FGFR2c-binding FGFs
  p-8Y-FGFR2-5: with O4'-phospho-L-tyrosine at 464, O4'-phospho-L-tyrosine at 584, O4'-phospho-L-tyrosine at 586, O4'-phospho-L-tyrosine at 654, O4'-phospho-L-tyrosine at 655, O4'-phospho-L-tyrosine at 731, O4'-phospho-L-tyrosine at 767, O4'-phospho-L-tyrosine at 777
  activated FGFR2:PLCG1 = complex of PIP3, PLCG1, Activated FGFR2
PMID: 1656221, 16844695, 10652257, 9430633
Follows, from another pathway: Autocatalytic phosphorylation of FGFR2b (in FGFR2b ligand binding and activation); Autocatalytic phosphorylation of FGFR2c (in FGFR2c ligand binding and activation)
Leads to: step 2

(2) Activated FGFR2 phosphorylates PLCG1
Equation: activated FGFR2:PLCG1 [plasma membrane] + 4 ATP [cytosol] => 4 ADP [cytosol] + activated FGFR2:p-4Y-PLCG1 [plasma membrane]
Enzyme or catalyst: activated FGFR2:PLCG1 [plasma membrane], protein tyrosine kinase activity (EC 2.7.10.2)
PLC gamma is phosphorylated by activated FGFR, resulting in PLC gamma activation, stimulation of phosphatidyl inositol hydrolysis and generation of two second messengers, diacylglycerol and inositol (1,4,5) P3. Tyrosine phosphorylation of PLCgamma by FGFR4 is weaker than that seen by other isoforms of FGFR.
Where:
  activated FGFR2:p-4Y-PLCG1 = complex of Activated FGFR2, p-PLCG1
  p-PLCG1: with O4'-phospho-L-tyrosine at 472, O4'-phospho-L-tyrosine at 771, O4'-phospho-L-tyrosine at 783, O4'-phospho-L-tyrosine at 1253
PMID: 10579907
Leads to: step 3

(3) p-4Y-PLCG1 dissociates from activated FGFR2
Equation: activated FGFR2:p-4Y-PLCG1 => Activated FGFR2 + p-PLCG1
Compartment: plasma membrane
Dissociation from the activated receptor quickly follows phosphorylation of PLC-gamma. Phosphorylated PLC-gamma catalyzes the hydrolysis of phosphatidylinositol(4, 5)bisphosphate to generate two second messengers, diacylglycerol and inositol (1,4,5) triphosphate.
PMID: 10579907
Leads on, in another pathway, to: Active PLCG1 hydrolyses PIP2 (in Role of phospholipids in phagocytosis)

Genes (18): FGF1, FGF10, FGF16, FGF17, FGF18, FGF2, FGF20, FGF22, FGF23, FGF3, FGF4, FGF5, FGF6, FGF7, FGF8, FGF9, FGFR2, PLCG1